(R)-pantothenate biosynthesis in Chloroflexus aurantiacus (strain ATCC 29364 / DSM 637 / Y-400-fl)

Class: Cofactor biosynthesis

Sub-pathway: (R)-pantoate from 3-methyl-2-oxobutanoate
Step 1 of 2: 3-methyl-2-oxobutanoate hydroxymethyltransferase, gene panB (Chy400_2380), UniProt B9LII0, EC 2.1.2.11
  (6R)-5,10-methylene-5,6,7,8-tetrahydrofolate + 3-methyl-2-oxobutanoate + H2O = 2-dehydropantoate + (6S)-5,6,7,8-tetrahydrofolate [RHEA:11824]
  Cofactors: Mg(2+)
  Location: Cytoplasm
  Function: Catalyzes the reversible reaction in which hydroxymethyl group from 5,10-methylenetetrahydrofolate is transferred onto alpha-ketoisovalerate to form ketopantoate.
  Evidence for the pathway: by sequence model

Sub-pathway: (R)-pantothenate from (R)-pantoate and beta-alanine
Step 1 of 1: Pantothenate synthetase, gene panC (Chy400_2379), UniProt B9LIH9, EC 6.3.2.1
  (R)-pantoate + beta-alanine + ATP = (R)-pantothenate + AMP + diphosphate + H(+) [RHEA:10912]
  Location: Cytoplasm
  Function: Catalyzes the condensation of pantoate with beta-alanine in an ATP-dependent reaction via a pantoyl-adenylate intermediate.
  Evidence for the pathway: by sequence model
